IGF signaling regulation in EMT
IGF-IR signaling in epithelial to mesenchymal transition and targeting IGF-IR therapy: overview and new insights. Heming Li, et al. Mol Cancer. 2017;16:6. PMC5282886, Fig. 3

Schematic representation of IGF signaling regulation in EMT. Ligand activation of IGF-IR results in intrinsic tyrosine kinase phosphorylation and activates two main signaling pathways, ①IRS-1/PI3K/Akt and ②Ras/Raf/ERK pathways. Both of these two main pathways regulate transcription factors of ZEB, Snail and Twist families those are all involved in the EMT program. In addition, Slug increases IGF-I transcription which potentiates the progression of EMT. On the other hand, crosstalk between other signaling pathways and IGF signaling are also involved in EMT program. ③IGF-I stimulates β-catenin relocation and stability through the inactivation of GSK-3β which initiates Wnt signaling. Furthermore, IGF-I cooperates with Wnt signaling pathway in the metastasis process by stimulating TCF/LEF-dependent transcription through the Akt/GSK-3β/β-catenin pathway. ④GSK-3β binds to and phosphorylates Snail at two consensus motifs to regulate the biological functions of Snail. ⑤Notch-1 directly up-regulates IGF-IR protein and mRNA expression and amplifies the mitogenic effects of IGF-IR/PI3K signaling that potentiates EMT program.⑥Shh signaling activation mediates EMT process through up-regulation of IRS-1 and Snail

Text mining of the figure suggests these Homo sapiens genes: GRB2, SHH, CTNNB1, ZEB2, ZEB1
